Rodenticides
Rattus norvegicus, Comparative Toxicogenomics Database, MeSH D012378

Interactions in context:
- VKORC1 protein mutant form results in decreased susceptibility to Rodenticides (PMID 19890940)
- VKORC1 protein polymorphism affects the susceptibility to Rodenticides (PMID 24781908)
- VKORC1 protein polymorphism results in decreased susceptibility to Rodenticides (PMID 22888034)
